Curated chemical-gene interactions, Comparative Toxicogenomics Database
Organism: Homo sapiens

The compound results in increased expression of protein:
- ANPEP, ITGAM (PMID 15946563)

The compound results in increased expression of mRNA:
- CDKN1A (PMID 10866311)

The compound results in decreased activity of protein:
- HDAC1 (PMID 17341628)

Interactions in context:
- [Tretinoin co-treated with the compound co-treated with 1-hydroxy-2-oxo-3,3-bis(2-aminoethyl)-1-triazene] results in increased expression of ABCB1 protein (PMID 23284745)
- [Tretinoin co-treated with the compound co-treated with 1-hydroxy-2-oxo-3,3-bis(2-aminoethyl)-1-triazene] results in increased expression of ACTA2 protein (PMID 23284745)
- Decitabine promotes the reaction [the compound results in increased expression of ANPEP protein] (PMID 15946563)
- the compound inhibits the reaction [Acrolein results in increased expression of ATF3 protein] (PMID 18951912)
- the compound promotes the reaction [Decitabine results in increased expression of CDKN1A protein] (PMID 18223691)
- the compound promotes the reaction [IFNG protein results in increased expression of CDKN1A mRNA] (PMID 10866311)
- the compound inhibits the reaction [Acrolein results in increased expression of CXCL8 mRNA] (PMID 18951912)
- [Tretinoin co-treated with the compound co-treated with 1-hydroxy-2-oxo-3,3-bis(2-aminoethyl)-1-triazene] results in increased expression of GATA4 protein (PMID 23284745)
- [Tretinoin co-treated with the compound co-treated with 1-hydroxy-2-oxo-3,3-bis(2-aminoethyl)-1-triazene] results in increased expression of GATA6 protein (PMID 23284745)
- [Tretinoin co-treated with the compound co-treated with 1-hydroxy-2-oxo-3,3-bis(2-aminoethyl)-1-triazene] results in decreased expression of GNL3 protein (PMID 23284745)
- [Tretinoin co-treated with the compound co-treated with 1-hydroxy-2-oxo-3,3-bis(2-aminoethyl)-1-triazene] results in increased expression of HCN4 protein (PMID 23284745)
- the compound inhibits the reaction [Acrolein results in increased expression of IL6 mRNA] (PMID 18951912)
- the compound promotes the reaction [Tretinoin results in increased expression of ITGAL protein] (PMID 18055984)
- Decitabine promotes the reaction [the compound results in increased expression of ITGAM protein] (PMID 15946563)
- [Tretinoin co-treated with the compound co-treated with 1-hydroxy-2-oxo-3,3-bis(2-aminoethyl)-1-triazene] results in increased expression of JAG1 protein (PMID 23284745)
- [Tretinoin co-treated with the compound co-treated with 1-hydroxy-2-oxo-3,3-bis(2-aminoethyl)-1-triazene] results in increased expression of KDR protein (PMID 23284745)
- [Tretinoin co-treated with the compound co-treated with 1-hydroxy-2-oxo-3,3-bis(2-aminoethyl)-1-triazene] results in increased expression of KIT protein (PMID 23284745)
- the compound inhibits the reaction [Acrolein results in increased phosphorylation of MAPK8 protein] (PMID 18951912)
- [Tretinoin co-treated with the compound co-treated with 1-hydroxy-2-oxo-3,3-bis(2-aminoethyl)-1-triazene] results in increased expression of MIR140 mRNA (PMID 23284745)
- [Tretinoin co-treated with the compound co-treated with 1-hydroxy-2-oxo-3,3-bis(2-aminoethyl)-1-triazene] results in increased expression of MIR145 mRNA (PMID 23284745)
- [Tretinoin co-treated with the compound co-treated with 1-hydroxy-2-oxo-3,3-bis(2-aminoethyl)-1-triazene] results in increased expression of MIR146B mRNA (PMID 23284745)
- [Tretinoin co-treated with the compound co-treated with 1-hydroxy-2-oxo-3,3-bis(2-aminoethyl)-1-triazene] results in decreased expression of MIR155 mRNA (PMID 23284745)
- [Tretinoin co-treated with the compound co-treated with 1-hydroxy-2-oxo-3,3-bis(2-aminoethyl)-1-triazene] results in decreased expression of MIR15B mRNA (PMID 23284745)
- [Tretinoin co-treated with the compound co-treated with 1-hydroxy-2-oxo-3,3-bis(2-aminoethyl)-1-triazene] results in decreased expression of MIR18A mRNA (PMID 23284745)
- [Tretinoin co-treated with the compound co-treated with 1-hydroxy-2-oxo-3,3-bis(2-aminoethyl)-1-triazene] results in increased expression of MIR200B mRNA (PMID 23284745)
- [Tretinoin co-treated with the compound co-treated with 1-hydroxy-2-oxo-3,3-bis(2-aminoethyl)-1-triazene] results in increased expression of MIR204 mRNA (PMID 23284745)
- [Tretinoin co-treated with the compound co-treated with 1-hydroxy-2-oxo-3,3-bis(2-aminoethyl)-1-triazene] results in decreased expression of MIR20B mRNA (PMID 23284745)
- [Tretinoin co-treated with the compound co-treated with 1-hydroxy-2-oxo-3,3-bis(2-aminoethyl)-1-triazene] results in increased expression of MIR21 mRNA (PMID 23284745)
- [Tretinoin co-treated with the compound co-treated with 1-hydroxy-2-oxo-3,3-bis(2-aminoethyl)-1-triazene] results in increased expression of MIR210 mRNA (PMID 23284745)
- [Tretinoin co-treated with the compound co-treated with 1-hydroxy-2-oxo-3,3-bis(2-aminoethyl)-1-triazene] results in increased expression of MIR22 mRNA (PMID 23284745)
- [Tretinoin co-treated with the compound co-treated with 1-hydroxy-2-oxo-3,3-bis(2-aminoethyl)-1-triazene] results in decreased expression of MIR223 mRNA (PMID 23284745)
- [Tretinoin co-treated with the compound co-treated with 1-hydroxy-2-oxo-3,3-bis(2-aminoethyl)-1-triazene] results in increased expression of MIR26B mRNA (PMID 23284745)
- [Tretinoin co-treated with the compound co-treated with 1-hydroxy-2-oxo-3,3-bis(2-aminoethyl)-1-triazene] results in decreased expression of MIR29B1 mRNA (PMID 23284745)
- [Tretinoin co-treated with the compound co-treated with 1-hydroxy-2-oxo-3,3-bis(2-aminoethyl)-1-triazene] results in increased expression of MIR30A mRNA (PMID 23284745)
- [Tretinoin co-treated with the compound co-treated with 1-hydroxy-2-oxo-3,3-bis(2-aminoethyl)-1-triazene] results in increased expression of MIR30E mRNA (PMID 23284745)
- [Tretinoin co-treated with the compound co-treated with 1-hydroxy-2-oxo-3,3-bis(2-aminoethyl)-1-triazene] results in increased expression of MIR34A mRNA (PMID 23284745)
- [Tretinoin co-treated with the compound co-treated with 1-hydroxy-2-oxo-3,3-bis(2-aminoethyl)-1-triazene] results in increased expression of MIR362 mRNA (PMID 23284745)
- [Tretinoin co-treated with the compound co-treated with 1-hydroxy-2-oxo-3,3-bis(2-aminoethyl)-1-triazene] results in increased expression of MIR452 mRNA (PMID 23284745)
- [Tretinoin co-treated with the compound co-treated with 1-hydroxy-2-oxo-3,3-bis(2-aminoethyl)-1-triazene] results in increased expression of MIR574 mRNA (PMID 23284745)
- [Tretinoin co-treated with the compound co-treated with 1-hydroxy-2-oxo-3,3-bis(2-aminoethyl)-1-triazene] results in increased expression of MIR644A mRNA (PMID 23284745)
- [Tretinoin co-treated with the compound co-treated with 1-hydroxy-2-oxo-3,3-bis(2-aminoethyl)-1-triazene] results in decreased expression of MIR663B mRNA (PMID 23284745)
- [Tretinoin co-treated with the compound co-treated with 1-hydroxy-2-oxo-3,3-bis(2-aminoethyl)-1-triazene] results in decreased expression of MIR708 mRNA (PMID 23284745)
- [Tretinoin co-treated with the compound co-treated with 1-hydroxy-2-oxo-3,3-bis(2-aminoethyl)-1-triazene] results in decreased expression of MIR942 mRNA (PMID 23284745)
- [Tretinoin co-treated with the compound co-treated with 1-hydroxy-2-oxo-3,3-bis(2-aminoethyl)-1-triazene] results in increased expression of MYH6 protein (PMID 23284745)
- [Tretinoin co-treated with the compound co-treated with 1-hydroxy-2-oxo-3,3-bis(2-aminoethyl)-1-triazene] results in increased expression of NKX2-5 protein (PMID 23284745)
- [Tretinoin co-treated with the compound co-treated with 1-hydroxy-2-oxo-3,3-bis(2-aminoethyl)-1-triazene] results in increased expression of NOTCH1 protein (PMID 23284745)
- [Tretinoin co-treated with the compound co-treated with 1-hydroxy-2-oxo-3,3-bis(2-aminoethyl)-1-triazene] results in increased expression of NUMB protein (PMID 23284745)
- the compound inhibits the reaction [Acrolein results in increased activity of and affects the localization of RELA protein] (PMID 18951912)
- [Tretinoin co-treated with the compound co-treated with 1-hydroxy-2-oxo-3,3-bis(2-aminoethyl)-1-triazene] results in increased expression of SCN2A mRNA (PMID 23284745)
- [Tretinoin co-treated with the compound co-treated with 1-hydroxy-2-oxo-3,3-bis(2-aminoethyl)-1-triazene] results in increased expression of SCN2A protein (PMID 23284745)
- [Tretinoin co-treated with the compound co-treated with 1-hydroxy-2-oxo-3,3-bis(2-aminoethyl)-1-triazene] results in increased expression of SCN5A mRNA (PMID 23284745)
- [Tretinoin co-treated with the compound co-treated with 1-hydroxy-2-oxo-3,3-bis(2-aminoethyl)-1-triazene] results in increased expression of SCN5A protein (PMID 23284745)
- the compound inhibits the reaction [Acrolein results in increased expression of TNF mRNA] (PMID 18951912)

Effects on cell and tissue processes:
- Decitabine affects the reaction [the compound results in increased apoptotic process], in Blood Cells, Tumor Cells, Cultured (PMID 15946563)
- the compound results in increased apoptotic process, in Blood Cells, Tumor Cells, Cultured (PMID 15946563)
- Decitabine affects the reaction [the compound results in decreased cell cycle], in Blood Cells, Tumor Cells, Cultured (PMID 15946563)
- the compound results in decreased cell cycle, in Blood Cells, Tumor Cells, Cultured (PMID 15946563)
- Decitabine promotes the reaction [the compound results in increased cell differentiation], in Blood Cells, Tumor Cells, Cultured (PMID 15946563)
- the compound results in increased cell differentiation, in Blood Cells, Tumor Cells, Cultured (PMID 15946563)
- Decitabine promotes the reaction [the compound results in decreased cell population proliferation], in Blood Cells, Tumor Cells, Cultured (PMID 15946563)
- the compound results in decreased cell population proliferation, in Blood Cells, Tumor Cells, Cultured (PMID 15946563)

Compound: Phenylbutyrates (MeSH D010654)
